Synthesis of bile acids and bile salts via 24-hydroxycholesterol (SBML model, repository ai4curation/ai-gene-review) (part 1 of 2)

Publication: PMID 11969205, PMID 12543708, PMID 9717719
Annotated as: Reactome R-HSA-193775, GO:0006699

In the body, 24-hydroxycholesterol is synthesized in the brain, exported to the liver, and converted there to bile acids and bile salts. This pathway is only a minor source of bile acids and bile salts, but appears to be critical for the disposal of excess cholesterol from the brain (Bjorkhem et al. 1998; Javitt 2002).In the liver, conversion of 24-hydroxycholesterol to bile acids and bile salts is initiated with hydroxylation and oxidoreductase reactions to form 4-cholesten-7alpha,24(S)-diol-3-one. The pathway then branches: hydroxylation of 4-cholesten-7alpha,24(S)-diol-3-one to 4-cholesten-7alpha,12alpha,24(S)-triol-3-one leads ultimately to the formation of cholate, while its reduction to 5beta-cholestan-7alpha,24(S)-diol-3-one leads to chenodeoxycholate formation. In both branches, reactions in the cytosol, the mitochondrial matrix, and the peroxisomal matrix result in modifications to the ring structure, shortening and oxidation of the side chain, conversion to a Coenzyme A derivative, and conjugation with the amino acids glycine or taurine (Russell 2003). These reactions are outlined in the figure below. The final three reactions are identical to ones of bile salt synthesis initiated by 7alpha-hydroxylation and are shown as arrows with no substrates.

Compartments: cytosol GO:0005829; extracellular region GO:0005576; endoplasmic reticulum membrane GO:0005789; mitochondrial matrix GO:0005759; peroxisomal matrix GO:0005782; mitochondrial inner membrane GO:0005743; plasma membrane GO:0005886

Species
- 5beta-cholestan-3alpha,7alpha,24(S)-triol [cytosol] [cytosol]: symbol species_213285; CHEBI:63831; Reactome R-ALL-213285. Derived from a Reactome SimpleEntity. This is a small compound
- 24OH-CHOL [extracellular region] [extracellular region]: symbol species_193717; CHEBI:34310; Reactome R-ALL-193717. Derived from a Reactome SimpleEntity. This is a small compound
- CYP8B1 [endoplasmic reticulum membrane] [endoplasmic reticulum membrane]: symbol species_192012; Reactome R-HSA-192012; Reactome R-MMU-192012; Reactome R-RNO-192012; Reactome R-CFA-192012; Reactome R-SSC-192012; Reactome R-DRE-192012; Reactome R-XTR-192012. Derived from a Reactome EntityWithAccessionedSequence. This is a protein
- TetraHCA [mitochondrial matrix] [mitochondrial matrix]: symbol species_193747; CHEBI:63824; Reactome R-ALL-193747. Derived from a Reactome SimpleEntity. This is a small compound
- 4CHOL7a,24(S)DONE [endoplasmic reticulum membrane] [endoplasmic reticulum membrane]: symbol species_193724; CHEBI:63838; Reactome R-ALL-193724. Derived from a Reactome SimpleEntity. This is a small compound
- 5beta-cholestan-7alpha,24(S)-diol-3-one [cytosol] [cytosol]: symbol species_193760; CHEBI:63829; Reactome R-ALL-193760. Derived from a Reactome SimpleEntity. This is a small compound
- H+ [mitochondrial matrix] [mitochondrial matrix]: symbol species_113529; CHEBI:15378; Reactome R-ALL-113529. Derived from a Reactome SimpleEntity. This is a small compound
- CYP39A1 [endoplasmic reticulum membrane] [endoplasmic reticulum membrane]: symbol species_192166; Reactome R-HSA-192166; Reactome R-MMU-192166; Reactome R-RNO-192166; Reactome R-CFA-192166; Reactome R-BTA-192166; Reactome R-SSC-192166; Reactome R-XTR-192166; Reactome R-GGA-192166. Derived from a Reactome EntityWithAccessionedSequence. This is a protein
- Aldo-keto reductase family [cytosol] [cytosol]: symbol species_3229260; Reactome R-HSA-3229260; Reactome R-MMU-3229260; Reactome R-RNO-3229260; Reactome R-BTA-3229260; Reactome R-SSC-3229260; Reactome R-XTR-192142-4; Reactome R-DME-192142-8; Reactome R-CEL-192142-11. Derived from a Reactome CandidateSet. A list of entities, one or more of which might perform the given function This CandidateSet contains sequences identified by William Pearson's analysis of Reactome catalyst entities. Catalyst entity sequences were used to identify analagous sequences that shared overall homology and active site homology. Sequences in this Candidate set were identified in an April 24, 2012 analysis. Further candidates were identified by Ralf Stephan in a July 15, 2023 analysis.
- H+ [cytosol] [cytosol]: symbol species_70106; CHEBI:15378; Reactome R-ALL-70106. Derived from a Reactome SimpleEntity. This is a small compound
- 24OH-CHOL [endoplasmic reticulum membrane] [endoplasmic reticulum membrane]: symbol species_192060; CHEBI:34310; Reactome R-ALL-192060. Derived from a Reactome SimpleEntity. This is a small compound
- H2O [mitochondrial matrix] [mitochondrial matrix]: symbol species_113521; CHEBI:15377; Reactome R-ALL-113521. Derived from a Reactome SimpleEntity. This is a small compound
- AMP [cytosol] [cytosol]: symbol species_76577; CHEBI:456215; Reactome R-ALL-76577. Derived from a Reactome SimpleEntity. This is a small compound
- NADPH [mitochondrial matrix] [mitochondrial matrix]: symbol species_113600; CHEBI:57783; Reactome R-ALL-113600. Derived from a Reactome SimpleEntity. This is a small compound
- CYP46A1 [endoplasmic reticulum membrane] [endoplasmic reticulum membrane]: symbol species_192202; Reactome R-HSA-192202; Reactome R-MMU-192202; Reactome R-RNO-192202; Reactome R-CFA-192202; Reactome R-BTA-192202; Reactome R-SSC-192202; Reactome R-DRE-192202; Reactome R-XTR-192202. Derived from a Reactome EntityWithAccessionedSequence. This is a protein
- 25(R) TetraHCA-CoA [cytosol] [cytosol]: symbol species_193741; CHEBI:27458; Reactome R-ALL-193741. Derived from a Reactome SimpleEntity. This is a small compound
- 4CHOL7a,12a,24(S)TONE [endoplasmic reticulum membrane] [endoplasmic reticulum membrane]: symbol species_193745; CHEBI:63839; Reactome R-ALL-193745. Derived from a Reactome SimpleEntity. This is a small compound
- NADP+ [cytosol] [cytosol]: symbol species_29366; CHEBI:58349; Reactome R-ALL-29366. Derived from a Reactome SimpleEntity. This is a small compound
- CoA-SH [cytosol] [cytosol]: symbol species_76194; CHEBI:57287; Reactome R-ALL-76194. Derived from a Reactome SimpleEntity. This is a small compound
- TetraHCA [cytosol] [cytosol]: symbol species_193762; CHEBI:63824; Reactome R-ALL-193762. Derived from a Reactome SimpleEntity. This is a small compound
- CHOL [endoplasmic reticulum membrane] [endoplasmic reticulum membrane]: symbol species_193384; CHEBI:16113; Reactome R-ALL-193384. Derived from a Reactome SimpleEntity. This is a small compound
- ATP [cytosol] [cytosol]: symbol species_113592; CHEBI:30616; Reactome R-ALL-113592. Derived from a Reactome SimpleEntity. This is a small compound
- O2 [cytosol] [cytosol]: symbol species_29368; CHEBI:15379; Reactome R-ALL-29368. Derived from a Reactome SimpleEntity. This is a small compound
- 25(R) TetraHCA-CoA [peroxisomal matrix] [peroxisomal matrix]: symbol species_193793; CHEBI:27458; Reactome R-ALL-193793. Derived from a Reactome SimpleEntity. This is a small compound
- 5bCHOL3a,7a,24(s),27-tetrol [mitochondrial matrix] [mitochondrial matrix]: symbol species_193708; CHEBI:63833; Reactome R-ALL-193708. Derived from a Reactome SimpleEntity. This is a small compound
- NAD+ [cytosol] [cytosol]: symbol species_29360; CHEBI:57540; Reactome R-ALL-29360. Derived from a Reactome SimpleEntity. This is a small compound
- 5beta-cholestan-3alpha,7alpha,12alpha,24(S)-tetrol [mitochondrial matrix] [mitochondrial matrix]: symbol species_193777; CHEBI:63834; Reactome R-ALL-193777. Derived from a Reactome SimpleEntity. This is a small compound
- NADP+ [mitochondrial matrix] [mitochondrial matrix]: symbol species_113563; CHEBI:58349; Reactome R-ALL-113563. Derived from a Reactome SimpleEntity. This is a small compound
- PPi [cytosol] [cytosol]: symbol species_111294; CHEBI:33019; Reactome R-ALL-111294. Derived from a Reactome SimpleEntity. This is a small compound
- 3alpha,7alpha,12alpha,24(S)-tetrahydroxy-5beta-cholestan-27-al [mitochondrial matrix] [mitochondrial matrix]: symbol species_193785; CHEBI:63849; Reactome R-ALL-193785. Derived from a Reactome SimpleEntity. This is a small compound
- 3,7,24THCA-CoA [peroxisomal matrix] [peroxisomal matrix]: symbol species_193732; CHEBI:27403; Reactome R-ALL-193732. Derived from a Reactome SimpleEntity. This is a small compound
- H2O [cytosol] [cytosol]: symbol species_29356; CHEBI:15377; Reactome R-ALL-29356. Derived from a Reactome SimpleEntity. This is a small compound
- CHOL7a,24(S)DIOL [endoplasmic reticulum membrane] [endoplasmic reticulum membrane]: symbol species_192189; CHEBI:37640; Reactome R-ALL-192189. Derived from a Reactome SimpleEntity. This is a small compound
- SLC27A5 [endoplasmic reticulum membrane] [endoplasmic reticulum membrane]: symbol species_191990; Reactome R-HSA-191990; Reactome R-MMU-191990; Reactome R-RNO-191990; Reactome R-CFA-191990; Reactome R-BTA-191990; Reactome R-SSC-191990; Reactome R-DRE-191990; Reactome R-DRE-191990-2. Derived from a Reactome EntityWithAccessionedSequence. This is a protein
- 3,7,24THCA-CoA [cytosol] [cytosol]: symbol species_193739; CHEBI:27403; Reactome R-ALL-193739. Derived from a Reactome SimpleEntity. This is a small compound
- SLC27A2 [endoplasmic reticulum membrane] [endoplasmic reticulum membrane]: symbol species_193386; Reactome R-HSA-193386; Reactome R-MMU-193386; Reactome R-RNO-193386; Reactome R-CFA-193386; Reactome R-BTA-193386; Reactome R-SSC-193386; Reactome R-XTR-193386; Reactome R-GGA-193386. Derived from a Reactome EntityWithAccessionedSequence. This is a protein
- NADPH [cytosol] [cytosol]: symbol species_29364; CHEBI:57783; Reactome R-ALL-29364. Derived from a Reactome SimpleEntity. This is a small compound
- 3alpha,7alpha,24(S)-trihydroxy-5beta-cholestan-27-al [mitochondrial matrix] [mitochondrial matrix]: symbol species_193716; CHEBI:63848; Reactome R-ALL-193716. Derived from a Reactome SimpleEntity. This is a small compound
- CYP27A1 [mitochondrial matrix] [mitochondrial matrix]: symbol species_192115; Reactome R-HSA-192115; Reactome R-MMU-192115; Reactome R-RNO-192115; Reactome R-CFA-192115; Reactome R-BTA-192115; Reactome R-SSC-192115. Derived from a Reactome EntityWithAccessionedSequence. This is a protein
- O2 [mitochondrial matrix] [mitochondrial matrix]: symbol species_113533; CHEBI:15379; Reactome R-ALL-113533. Derived from a Reactome SimpleEntity. This is a small compound
- (24R, 25R) 3alpha,7alpha,12alpha,24-tetrahydroxy-5beta-cholestanoyl-CoA [peroxisomal matrix] [peroxisomal matrix]: symbol species_193422; CHEBI:52050; Reactome R-ALL-193422. Derived from a Reactome SimpleEntity. This is a small compound
- 5β-CHOL3α,7α,24(s)-triol [mitochondrial matrix] [mitochondrial matrix]: symbol species_193720; CHEBI:63831; Reactome R-ALL-193720. Derived from a Reactome SimpleEntity. This is a small compound
- 5beta-cholestan-3alpha,7alpha,12alpha,24(S)-tetrol [cytosol] [cytosol]: symbol species_193728; CHEBI:63834; Reactome R-ALL-193728. Derived from a Reactome SimpleEntity. This is a small compound
- 3,7,24THCA [mitochondrial matrix] [mitochondrial matrix]: symbol species_193757; CHEBI:48736; Reactome R-ALL-193757. Derived from a Reactome SimpleEntity. This is a small compound
- AKR1D1 [cytosol] [cytosol]: symbol species_191975; Reactome R-HSA-191975; Reactome R-MMU-191975; Reactome R-RNO-191975; Reactome R-CFA-191975; Reactome R-BTA-191975; Reactome R-SSC-191975; Reactome R-XTR-191975; Reactome R-GGA-191975. Derived from a Reactome EntityWithAccessionedSequence. This is a protein
- HSD3B7 [endoplasmic reticulum membrane] [endoplasmic reticulum membrane]: symbol species_193441; Reactome R-HSA-193441; Reactome R-MMU-193441; Reactome R-RNO-193441; Reactome R-CFA-193441; Reactome R-BTA-193441; Reactome R-SSC-193441; Reactome R-DRE-193441; Reactome R-XTR-193441. Derived from a Reactome EntityWithAccessionedSequence. This is a protein
- 3,7,24THCA [cytosol] [cytosol]: symbol species_193778; CHEBI:48736; Reactome R-ALL-193778. Derived from a Reactome SimpleEntity. This is a small compound
- NADH [cytosol] [cytosol]: symbol species_73473; CHEBI:57945; Reactome R-ALL-73473. Derived from a Reactome SimpleEntity. This is a small compound
- AMACR [peroxisomal matrix] [peroxisomal matrix]: symbol species_192146; Reactome R-HSA-192146; Reactome R-MMU-192146; Reactome R-RNO-192146; Reactome R-BTA-192146; Reactome R-DRE-192146; Reactome R-XTR-192146; Reactome R-GGA-192146; Reactome R-DME-192146. Derived from a Reactome EntityWithAccessionedSequence. This is a protein
- 5beta-cholestan-7alpha,12alpha,24(S)-triol-3-one [cytosol] [cytosol]: symbol species_193707; CHEBI:63830; Reactome R-ALL-193707. Derived from a Reactome SimpleEntity. This is a small compound
- 5beta-cholestan-3alpha,7alpha,12alpha,24(S),27-pentol [mitochondrial matrix] [mitochondrial matrix]: symbol species_193782; CHEBI:63835; Reactome R-ALL-193782. Derived from a Reactome SimpleEntity. This is a small compound

Reactions
1. Isomerization of 3,7,24THCA-CoA to (24R, 25R) 3alpha,7alpha,24-trihydroxy-5beta-cholestanoyl-CoA: 3,7,24THCA-CoA [peroxisomal matrix] [peroxisomal matrix] => 3,7,24THCA-CoA [peroxisomal matrix] [peroxisomal matrix]
   catalyst: AMACR [peroxisomal matrix] [peroxisomal matrix]
   Reactome R-HSA-193736, GO:0008111, EC 5.1.99.4, PMID 7649182, PMID 11060344, PMID 10655068
   The isomerization of 3,7,24THCA-CoA to (24R, 25R) 3alpha,7alpha,24-trihydroxy-5beta-cholestanoyl-CoA, catalyzed by 2-methylacyl-CoA racemase, occurs in the peroxisomal matrix.
2. 4-cholesten-7alpha,24(S)-diol-3-one is reduced to 5beta-cholestan-7alpha,24(S)-diol-3-one: 4CHOL7a,24(S)DONE [endoplasmic reticulum membrane] [endoplasmic reticulum membrane] + NADPH [cytosol] [cytosol] + H+ [cytosol] [cytosol] => 5beta-cholestan-7alpha,24(S)-diol-3-one [cytosol] [cytosol] + NADP+ [cytosol] [cytosol]
   catalyst: AKR1D1 [cytosol] [cytosol]
   Reactome R-HSA-193746, GO:0004033, EC 1.1.1, PMID 7508385, PMID 12543708
   4-Cholesten-7alpha,24(S)-diol-3-one, NADPH, and H+ react to form 5beta-cholestan-7alpha,24(S)-diol-3-one and NADP+. This reaction is catalyzed by AKR1D1 (3-oxo-5-beta-steroid 4-dehydrogenase). AKR1D1 is localized to the cytosol, and in the course of the reaction its steroid substrate moves from the endoplasmic reticulum membrane to the cytosol. It is unclear whether this translocation results simply from its increased hydrophilicity or is mediated by the enzyme or another transport protein (Russell 2003).
3. 3alpha,7alpha,24(S)-trihydroxy-5beta-cholestan-27-al is oxidized to 3alpha,7alpha,24(S)-trihydroxy-5beta-cholestanoate (3,7,24THCA): O2 [mitochondrial matrix] [mitochondrial matrix] + H+ [mitochondrial matrix] [mitochondrial matrix] + 3alpha,7alpha,24(S)-trihydroxy-5beta-cholestan-27-al [mitochondrial matrix] [mitochondrial matrix] + NADPH [mitochondrial matrix] [mitochondrial matrix] => 3,7,24THCA [mitochondrial matrix] [mitochondrial matrix] + NADP+ [mitochondrial matrix] [mitochondrial matrix] + H2O [mitochondrial matrix] [mitochondrial matrix]
   catalyst: CYP27A1 [mitochondrial matrix] [mitochondrial matrix]
   Reactome R-HSA-193737, GO:0008395, PMID 1708392, PMID 9660774
   3alpha,7alpha,24(S)-trihydroxy-5beta-cholestan-27-al, NADPH + H+, and O2 react to form 3alpha,7alpha,24(S)-trihydroxy-5beta-cholestanoate (3,7,24THCA), NADP+, and H2O. This oxidation reaction occurs in the mitochondrial matrix, catalyzed by CYP27A1.
4. TetraHCA is conjugated with Coenzyme A (SLC27A5 BACS): CoA-SH [cytosol] [cytosol] + TetraHCA [cytosol] [cytosol] + ATP [cytosol] [cytosol] => 25(R) TetraHCA-CoA [cytosol] [cytosol] + H2O [cytosol] [cytosol] + AMP [cytosol] [cytosol] + PPi [cytosol] [cytosol]
   catalyst: SLC27A5 [endoplasmic reticulum membrane] [endoplasmic reticulum membrane]
   Reactome R-HSA-193766, GO:0004467, EC 6.2.1.3, PMID 10479480, PMID 10749848, PMID 11980911
   TetraHCA (25(R) 3alpha,7alpha,12alpha,24(S)-tetrahydroxy-5beta-cholestanoate), coenzyme A, and ATP react to form the CoA conjugate of 25(R) TetraHCA, AMP, pyrophosphate and water. This cytosolic reaction is catalyzed by SLC27A5 (BACS). SLC27A2 (VLCS) also catalyzes this reaction; the relative contributions of the two enzymes to de novo bile acid synthesis in vivo are not certain (Mihalik et al. 2002).
5. CYP8B1 12-hydroxylates 4CHOL7a,24(S)DIOL: 4CHOL7a,24(S)DONE [endoplasmic reticulum membrane] [endoplasmic reticulum membrane] + NADPH [cytosol] [cytosol] + O2 [cytosol] [cytosol] + H+ [cytosol] [cytosol] => 4CHOL7a,12a,24(S)TONE [endoplasmic reticulum membrane] [endoplasmic reticulum membrane] + NADP+ [cytosol] [cytosol] + H2O [cytosol] [cytosol]
   catalyst: CYP8B1 [endoplasmic reticulum membrane] [endoplasmic reticulum membrane]
   Reactome R-HSA-193709, GO:0033778, EC 1.14.14.139, PMID 10051404, PMID 1400444
   Sterol 12alpha hydroxylase (CYP8B1) catalyses the 12-alpha-hydroxylation of 4-cholesten-7alpha,24(S)-diol-3-one (4CHOL7a,24(S)DONE) to 4-cholesten-7-alpha,12-alpha,24(S)-triol-3-one (4CHOL7a,12a,24(S)TONE). While the human gene has been cloned (Gafvels et al. 1999), its protein product has not been characterised, and the enzymatic properties of human CYP8B1 protein are inferred from those of its well-characterised rabbit homolog (Ishida et al. 1992). These papers support Reaction:192157 "CYP8B1 12-hydroxylates 4CHOL7aOLONE" but not this one, so this reaction has been set to _doRelease = false.
6. 4-cholesten-7alpha,12alpha,24(S)-triol-3-one is reduced to 5beta-cholestan-7alpha,12alpha,24(S)-triol-3-one: 4CHOL7a,12a,24(S)TONE [endoplasmic reticulum membrane] [endoplasmic reticulum membrane] + NADPH [cytosol] [cytosol] + H+ [cytosol] [cytosol] => NADP+ [cytosol] [cytosol] + 5beta-cholestan-7alpha,12alpha,24(S)-triol-3-one [cytosol] [cytosol]
   catalyst: AKR1D1 [cytosol] [cytosol]
   Reactome R-HSA-193755, GO:0004033, EC 1.1.1, PMID 7508385, PMID 12543708
   4-cholesten-7alpha,12alpha,24(S)-triol-3-one and NADPH + H+ react to form 5beta-cholesten-7alpha,12alpha,24(S)-triol-3-one and NADP+. This reaction is catalyzed by AKR1D1 (3-oxo-5-beta-steroid 4-dehydrogenase). AKR1D1 is localized to the cytosol, and in the course of the reaction its steroid substrate moves from the endoplasmic reticulum membrane to the cytosol. It is unclear whether this translocation results simply from its increased hydrophilicity or is mediated by the enzyme or another transport protein (Russell 2003).
7. 3,7,24THCA is conjugated with Coenzyme A (SLC27A5 BACS): 3,7,24THCA [cytosol] [cytosol] + CoA-SH [cytosol] [cytosol] + ATP [cytosol] [cytosol] => 3,7,24THCA-CoA [cytosol] [cytosol] + H2O [cytosol] [cytosol] + AMP [cytosol] [cytosol] + PPi [cytosol] [cytosol]
   catalyst: SLC27A5 [endoplasmic reticulum membrane] [endoplasmic reticulum membrane]
   Reactome R-HSA-193711, GO:0004467, EC 6.2.1.3, PMID 10479480, PMID 10749848, PMID 11980911
   3,7,24THCA (25(R) 3alpha,7alpha,24(S)-trihydroxy-5beta-cholestanoate), coenzyme A, and ATP react to form the CoA conjugate of 3,7,24THCA, AMP, pyrophosphate and water. This cytosolic reaction is catalyzed by SLC27A5 (BACS). SLC27A2 (VLCS) also catalyzes this reaction; the relative contributions of the two enzymes to de novo bile acid synthesis in vivo are not certain (Mihalik et al. 2002).